Pathway figure: A model for transcriptional regulation of Notch-activated genes
Paper: A histone deacetylase corepressor complex regulates the Notch signal transduction pathway. Hung-Ying Kao, et al. Genes Dev. 1998 Aug 1;12(15):2269-2277. PMC317043, F6
Candidate Homo sapiens genes, from OCR of the figure and alias matching: H1-0, H1-1, H1-2, H1-3, H1-4, H1-5, H1-6, H1-7, H1-8, H1-10, H2AB1, H2AJ, H2AZ2, H2AX, MACROH2A1, MACROH2A2, H2AZ1, H2AC1, H2AC6, H2AC7, H2AC12, H2AC14, H2AC21, H2AC20, H2AC25, H2BC1, H2BC3, H2BC5, H2BC9, H2BC11, H2BC12, H2BC13, H2BC14, H2BC15, H2BC17, H2BC18, H2BC19P, H2BC20P, H2BC21, H2BC26, H2BC12L, H2BW2, H2BW1, H3-4, H3-5, H4C7, RBPJ, PSMB6, YY1, DLL1, NOTCH1, THUMPD1

Caption: A model for transcriptional regulation of Notch-activated genes. (Top) In the absence of activated Notch, gene transcription is repressed by binding of CBF1/RBP-Jκ and the recruitment of a corepressor complex containing histone deacetylase activity. (Bottom) Upon activation of Notch signaling by binding of the Notch ligand Delta, an intracellular form of Notch is released by proteolytic cleavage and translocates to the nucleus where it interacts with CBF1/RBP-Jκ. This interaction displaces the corepressor complex and results in activation of transcription presumably by removal of the histone deacetylase activity. It remains to be determined whether transcriptional activation by a Notch : CBF1/RBP-Jκ complex involves the recruitment of histone acetylases.
